Caption: Marineosin biosynthetic pathway.
Paper: Stereospecific Synthesis of 23-Hydroxyundecylprodiginines and Analogues and Conversion to Antimalarial Premarineosins via a Rieske Oxygenase Catalyzed Bicyclization. Papireddy Kancharla, et al. J Org Chem. 2014 Dec 5;79(23):11674-11689. PMC4260665, F1
Pathway figure: Marineosin biosynthetic pathway
